Curated chemical-gene interactions, Comparative Toxicogenomics Database
Organism: Mus musculus

The compound results in increased expression of protein:
- Spp1, Tgm2 (PMID 21885873)

Compound: flunisolide (MeSH C007734)
